Pathway figure: DUBs Activating the Hedgehog Signaling Pathway: A Promising Therapeutic Target in Cancer
Paper: DUBs Activating the Hedgehog Signaling Pathway: A Promising Therapeutic Target in Cancer. Francesca Bufalieri, et al. Cancers (Basel). 2020 Jun;12(6):1518. PMC7352588, F3
Candidate Homo sapiens genes, from OCR of the figure and alias matching: UBC, UBA52, UBB

Caption: (A). Ubiquitylation processes. Ubiquitylation is a multi-step process that involves three enzymes: E1 (Ub-activating enzyme), E2 (Ub-conjugating enzyme) and E3 (Ub-ligase). Initially, Ub is linked to E1 through a high energy thioester bond. After, Ub activated by E1 is conjugated to a sulfhydryl group on E2 enzyme. Finally, E3 ligase specifically catalyzes the transfer of Ub from E2 to a Lys residue on a substrate protein. The formation of a poly-ubiquitin (poly-Ub) chain can lead the substrate toward a degradative or regulative pathway. (B). Deubiquitylation and DUBs function. Ubiquitylation can be reversed by deubiquitylating enzymes (DUBs) that hydrolyze the isopeptide or peptide bond, leading to Ub deconjugation from the ubiquitylated protein. DUBs have many functions. 1. Precursor processing: Ub is encoded by four genes and translated as a linear fusion protein consisting of multiple Ub copies, which require the cleavage by DUBs in order to generate free single Ub; 2. Rescue from degradation: DUBs can rescue protein from proteasomal or lysosome degradation; 3. Recycling: DUBs maintain Ub homeostasis preventing its degradation following substrate proteolysis; 4. Removal of non-degradative events: DUBs can remove Ub chains from substrates that are not committed to degradation; 5. Editing: DUBs can also affect the fate of ubiquitylated substrates by cleaving inter-Ub chains (switching from degradative to non-degradative ubiquitylation).
